Candidate Homo sapiens genes, from OCR of the figure and alias matching: RHO, HMGB1, S100A9, NLRP1, NLRC4, NLRP6, AIM2, NLRP3, GSDMD

Caption: Inflammasomes are multiprotein complexes composed of several domains with distinct functions. They are activated upon detecting various danger signals, such as pathogen toxins, nucleic acids, secretion systems, changes in cellular structures, metabolic alterations, ionic disturbances, and organelle damage. The PYD domain of inflammasomes interacts with the adaptor protein ASC, facilitating the assembly of the inflammasome complex. Subsequently, the CARD domain of ASC recruits pro-caspase-1 to form the complex. In the canonical signaling pathway, inflammasome activation results in the self-cleavage and activation of caspase-1. Activated caspase-1 then cleaves pro-IL-1β and pro-IL-18 into their mature, biologically active forms. Additionally, it cleaves GSDMD, generating its active N-terminal domain, which oligomerizes to form stable pores in the plasma membrane. This pore formation induces cell swelling and rupture, leading to inflammatory cell death and the release of intracellular substances such as IL-1β, IL-18, HMGB1, and LDH. In the non-canonical signaling pathway, LPS directly binds to the CARD domain of caspase-4/5/11, resulting in the cleavage of GSDMD. However, GSDMD requires NLRP3 activation to cleave pro-IL-1β and pro-IL-18
Paper: Inflammasomes: potential therapeutic targets in hematopoietic stem cell transplantation. Jieya Luo, et al. Cell Commun Signal. 2024;22(NA). PMC11657697, F1
Pathway figure: Inflammasomes are multiprotein complexes composed of several domains with distinct functions
